Ubiquinone biosynthesis in Vesicomyosocius okutanii subsp. Calyptogena okutanii (strain HA)

Class: Cofactor biosynthesis

Member: 4-hydroxybenzoate octaprenyltransferase, gene ubiA (COSY_0079), UniProt A5CXV6, EC 2.5.1.39
  all-trans-octaprenyl diphosphate + 4-hydroxybenzoate = 4-hydroxy-3-(all-trans-octaprenyl)benzoate + diphosphate [RHEA:27782]
  Cofactors: Mg(2+)
  Location: Cell inner membrane; Multi-pass membrane protein
  Evidence for the pathway: by sequence model
